Ortholog: rabconnectin-3b
KEGG ortholog K24738
Symbol: WDR7

Pathways
* Lysosome (map04142)

Functional classification
* KEGG Orthology (KO) > Brite Hierarchies > Protein families: genetic information processing > Membrane trafficking
* Membrane trafficking > Endosome - Lysosome transport > Acidification regulators > Rabconnectin-3 complex

Genes in model organisms
* Homo sapiens (human): WDR7
* Mus musculus (house mouse): Wdr7
* Drosophila melanogaster (fruit fly): Rbcn-3B
* Caenorhabditis elegans (nematode): rbc-2
* Arabidopsis thaliana (thale cress): AT4G11270
* Rattus norvegicus (rat): Wdr7
* Danio rerio (zebrafish): wdr7
* Oryza sativa japonica (Japanese rice): 4340922

Cross-references
* COG: COG2319

References
* Kawabe H et al. A novel rabconnectin-3-binding protein that directly binds a GDP/GTP exchange protein for Rab3A small G protein implicated in Ca(2+)-dependent exocytosis of neurotransmitter. Genes Cells 8:537-46 (2003) doi:10.1046/j.1365-2443.2003.00655.x
* Yan Y et al. The vacuolar proton pump, V-ATPase, is required for notch signaling and endosomal trafficking in Drosophila. Dev Cell 17:387-402 (2009) doi:10.1016/j.devcel.2009.07.001
